Pathway figure: Nitric Oxide Signaling in the Auditory Pathway
Paper: Nitric Oxide Signaling in the Auditory Pathway. Conny Kopp-Scheinpflug, et al. Front Neural Circuits. 2021;15:759342. PMC8546346, F1
Candidate Homo sapiens genes, from OCR of the figure and alias matching: GRIN1, GRIN2A, GRIN2B, GRIN2C, GRIN2D, GRIN3A, GRIN3B, NOS1, MTG1, SGCB, GUCY1A2, GUCY1A1, GUCY1B1, GUCY1B2, PDE5A, PRKG1

Caption: Pharmacology of nitric oxide signaling. NO is generated by glutamatergic stimulation of NMDARs, but other sources of calcium from Calcium permeable AMPAR or L-type calcium channels are also recognized. Calcium influx activates nNOS (via calmodulin) which catalyzes the conversion of the amino-acid arginine to citrulline, releasing NO. nNOS activity may be blocked by competitive antagonists such as L-NAME (NG-Nitro-L-arginine methyl ester HCl), absorbed by chelating agents, or generated independently of nNOS by perfusion of NO donors. NO diffuses across cytoplasm, membranes and between cells to bind to its intracellular receptor – soluble guanylyl cyclase (sGC) which catalyzes GTP to cGMP – a cyclic nucleotide which activates protein kinase G (PKG). ODQ (1H-[1,2,4]Oxadiazolo[4,3-a]quinoxalin-1-one) is a competitive blocker of sGC, while BAY 41-2272 is a positive modulator. KT 5873 is an antagonist of PKG. cGMP signaling may in turn be suppressed with phosphodiesterases, such as PDE5, which can be blocked by sildenafil. Blockers or antagonists are shown in red, chelating agents in orange, and positive modulators in green. The canonical pathway is indicated by the thick black arrows, with links from other sources by fine arrows, and the spectrum of PKG actions via dashed arrows.
